Equation: an N-(omega-hydroxy-ultra-long chain fatty acyl)-sphingoid base + a (9Z,12Z)-octadecadienoyl-containing triacyl-sn-glycerol = an N-[omega-(9Z,12Z-octadecadienoyloxy)-O-ultra-long chain fatty acyl]-sphingoid base + a diacylglycerol
Left side:
- an N-(omega-hydroxy-ultra-long chain fatty acyl)-sphingoid base [ω-hydroxy-ultra-long chain fatty acylceramide]: CHEBI:144784; formula C5H10NO4R2, charge 0; SMILES [1*][C@@H](O)[C@H](CO)NC(=O)[2*]CO
- a (9Z,12Z)-octadecadienoyl-containing triacyl-sn-glycerol [linoleoyl containing 1,2,3-triacyl-sn-glycerol]: CHEBI:144774; formula C23H36O6R2, charge 0; SMILES [1*]C(=O)OC[C@H](COC([3*])=O)OC([2*])=O
Right side:
- an N-[omega-(9Z,12Z-octadecadienoyloxy)-O-ultra-long chain fatty acyl]-sphingoid base [ω-linoleoyloxy-O-ultra-long chain acylceramide]: CHEBI:144785; formula C23H40NO5R2, charge 0; SMILES [1*][C@@H](O)[C@H](CO)NC(=O)[2*]COC(=O)CCCCCCC/C=C\C/C=C\CCCCC
- a diacylglycerol [diglyceride]: CHEBI:18035; formula C5H6O5R2, charge 0; SMILES *OCC(CO*)O*
Reaction SMILES (left to right): [1*][C@@H](O)[C@H](CO)NC(=O)[2*]CO.[1*]C(=O)OC[C@]([H])(COC([3*])=O)OC([2*])=O>>[1*][C@@H](O)[C@H](CO)NC(=O)[2*]COC(=O)CCCCCCC/C=C\C/C=C\CCCCC.*OCC(CO*)O*
Status: approved, chemically balanced.
General form of 3 reaction(s):
- an N-(omega-hydroxy-ultra-long chain fatty acyl)-sphing-4-enine + a (9Z,12Z)-octadecadienoyl-containing triacyl-sn-glycerol = an N-(omega-(9Z,12Z-octadecadienoyloxy)-ultra-long chain fatty acyl)-sphing-4-enine + a diacylglycerol (RHEA:65692)
- a 1,2-diacyl-3-(9Z,12Z-octadecadienoyl)-glycerol + an N-(omega-hydroxy-ultra-long chain fatty acyl)-sphingoid base = an N-[omega-(9Z,12Z-octadecadienoyloxy)-O-ultra-long chain fatty acyl]-sphingoid base + a 1,2-diacylglycerol (RHEA:78115)
- a 1,3-diacyl-2-(9Z,12Z-octadecadienoyl)-glycerol + an N-(omega-hydroxy-ultra-long chain fatty acyl)-sphingoid base = an N-[omega-(9Z,12Z-octadecadienoyloxy)-O-ultra-long chain fatty acyl]-sphingoid base + a 1,3-diacylglycerol (RHEA:78119)

Enzymes curated in Swiss-Prot (2 proteins, 2 organisms):
- Homo sapiens (Human): PNPLA1 (Q8N8W4; physiological direction left-to-right; experimental; PMID:28248318)
- Mus musculus (Mouse): Pnpla1 (Q3V1D5; physiological direction left-to-right; curator inference; PMID:27751867, PMID:28248300)

Literature: PMID:28248318

Enzyme classification: EC 2.3.1.296, omega-hydroxyceramide transacylase
Gene Ontology function: GO:0106341 omega-hydroxyceramide transacylase activity
Cross-references: MetaCyc RXN-20362
Rhea entry RHEA:61528.
